MNXR162007: Phospholipid: diacylglycerol acyltransferase (16:0/16:1(9Z)/16:1(9Z))

Reaction: 1,2-Diacyl-sn-glycerol(16:0/16:1(9Z)) (MNXM1091511) + Phosphatidylethanolamine(18:1(9Z)/16:1(9Z)) (MNXM1093877) = Triacylglycerol (16:0/16:1(9Z)/16:1(9Z)) (MNXM1094177) + 1-Oleoylglycerophosphoethanolamine (Delta 9) (MNXM9584)
Not balanced or not checked.
Compounds:
- 1,2-Diacyl-sn-glycerol(16:0/16:1(9Z)) (MNXM1091511; biggM:12dgr1601619Z)
- Phosphatidylethanolamine(18:1(9Z)/16:1(9Z)) (MNXM1093877; biggM:pe1819Z1619Z)
- Triacylglycerol (16:0/16:1(9Z)/16:1(9Z)) (MNXM1094177; biggM:tag1601619Z1619Z)
- 1-Oleoylglycerophosphoethanolamine (Delta 9) (MNXM9584; biggM:peole_hs), C23H46NO7P, charge 0, SMILES CCCCCCCC/C=C/CCCCCCCC(=O)OCC(O)COP(=O)(O)OCCN

The same reaction in each source database:
- BiGG PLDAGAT_PALM_HDE_HDE_PE_13_c (Phospholipid: diacylglycerol acyltransferase (16:0/16:1(9Z)/16:1(9Z))): 1-Acyl-sn-glycero-3-phosphoethanolamine (n-C18:1) + Triacylglycerol (16:0/16:1(9Z)/16:1(9Z)) = 1,2-Diacyl-sn-glycerol(16:0/16:1(9Z)) + Phosphatidylethanolamine(18:1(9Z)/16:1(9Z))
